iE2348C_1286: Membrane Lipid Metabolism
Organism: Escherichia coli O127:H6 str. E2348/69
52 reactions and 15 genes.

reaction | equation | compartment | EC | gene rule | PMID
ACOAD1f: Acyl-CoA dehydrogenase (butanoyl-CoA) | Butanoyl-CoA + FAD <=> Crotonoyl-CoA + FADH2 | cytosol | 1.3.99.3, 1.3.8.1, 1.3.99.-, 1.3.3.6, 1.3.8.7 | fadE [E2348C_RS01155] | -
ECOAH1: 3-hydroxyacyl-CoA dehydratase (3-hydroxybutanoyl-CoA) | (S)-3-Hydroxybutanoyl-CoA <=> Crotonoyl-CoA + H2O | cytosol | 4.2.1.150, 4.2.1.17, 4.2.1.55 | E2348C_RS22310 or E2348C_RS13275 | -
ACOAD2f: Acyl-CoA dehydrogenase (hexanoyl-CoA) | FAD + Hexanoyl-CoA (n-C6:0CoA) <=> FADH2 + Trans-Hex-2-enoyl-CoA | cytosol | 1.3.99.3 | fadE [E2348C_RS01155] | -
ECOAH2: 3-hydroxyacyl-CoA dehydratase (3-hydroxyhexanoyl-CoA) | (S)-3-Hydroxyhexanoyl-CoA <=> H2O + Trans-Hex-2-enoyl-CoA | cytosol | 4.2.1.17, 4.2.1.74 | E2348C_RS22310 or E2348C_RS13275 | -
ACOAD3f: Acyl-CoA dehydrogenase (octanoyl-CoA) | FAD + Octanoyl-CoA (n-C8:0CoA) <=> FADH2 + Trans-Oct-2-enoyl-CoA | cytosol | 1.3.99.3, 1.3.99.-, 1.3.3.6, 1.3.8.8, 1.3.8.7 | fadE [E2348C_RS01155] | -
ECOAH3: 3-hydroxyacyl-CoA dehydratase (3-hydroxyoctanoyl-CoA) | (S)-3-Hydroxyoctanoyl-CoA <=> H2O + Trans-Oct-2-enoyl-CoA | cytosol | 4.2.1.17, 4.2.1.74 | E2348C_RS22310 or E2348C_RS13275 | -
ACOAD4f: Acyl-CoA dehydrogenase (decanoyl-CoA) | Decanoyl-CoA (n-C10:0CoA) + FAD <=> Trans-Dec-2-enoyl-CoA + FADH2 | cytosol | 1.3.99.3 | fadE [E2348C_RS01155] | -
ECOAH4: 3-hydroxyacyl-CoA dehydratase (3-hydroxydecanoyl-CoA) | (S)-3-Hydroxydecanoyl-CoA <=> Trans-Dec-2-enoyl-CoA + H2O | cytosol | 4.2.1.17, 4.2.1.74 | E2348C_RS22310 or E2348C_RS13275 | -
ACOAD5f: Acyl-CoA dehydrogenase (dodecanoyl-CoA) | Dodecanoyl-CoA (n-C12:0CoA) + FAD <=> Trans-Dodec-2-enoyl-CoA + FADH2 | cytosol | 1.3.99.3, 1.3.99.-, 1.3.3.6, 1.3.8.8, 1.3.8.7 | fadE [E2348C_RS01155] | -
ECOAH5: 3-hydroxyacyl-CoA dehydratase (3-hydroxydodecanoyl-CoA) | (S)-3-Hydroxydodecanoyl-CoA <=> Trans-Dodec-2-enoyl-CoA + H2O | cytosol | 4.2.1.17, 4.2.1.74 | E2348C_RS22310 or E2348C_RS13275 | -
ACOAD6f: Acyl-CoA dehydrogenase (tetradecanoyl-CoA) | FAD + Tetradecanoyl-CoA (n-C14:0CoA) <=> FADH2 + Trans-Tetradec-2-enoyl-CoA | cytosol | 1.3.99.3, 1.3.8.9, 1.3.99.-, 1.3.3.6, 1.3.8.8, 1.3.8.7 | fadE [E2348C_RS01155] | -
ECOAH6: 3-hydroxyacyl-CoA dehydratase (3-hydroxytetradecanoyl-CoA) | (S)-3-Hydroxytetradecanoyl-CoA <=> H2O + Trans-Tetradec-2-enoyl-CoA | cytosol | 4.2.1.17, 4.2.1.74 | E2348C_RS22310 or E2348C_RS13275 | -
CTECOAI6_copy1: 3-cis-2-trans-enoyl-CoA isomerase | Tetradecenoyl-CoA (n-C14:1CoA) <=> Trans-Tetradec-2-enoyl-CoA | cytosol | 5.3.3.8 | E2348C_RS22310 | -
ACOAD8f: Acyl-CoA dehydrogenase (octadecanoyl-CoA) | FAD + Stearoyl-CoA (n-C18:0CoA) <=> FADH2 + Trans-Octadec-2-enoyl-CoA | cytosol | - | fadE [E2348C_RS01155] | -
ECOAH8: 3-hydroxyacyl-CoA dehydratase (3-hydroxyoctadecanoyl-CoA) | (S)-3-Hydroxyoctadecanoyl-CoA <=> H2O + Trans-Octadec-2-enoyl-CoA | cytosol | 4.2.1.134, 4.2.1.17 | E2348C_RS22310 or E2348C_RS13275 | -
CTECOAI8_copy1: 3-cis-2-trans-enoyl-CoA isomerase | Octadecenoyl-CoA (n-C18:1CoA) <=> Trans-Octadec-2-enoyl-CoA | cytosol | 5.3.3.8 | E2348C_RS22310 | -
CTECOAI7_copy1: 3-cis-2-trans-enoyl-CoA isomerase | Hexadecenoyl-CoA (n-C16:1CoA) <=> Trans-Hexadec-2-enoyl-CoA | cytosol | 5.3.3.8 | E2348C_RS22310 | -
ECOAH7: 3-hydroxyacyl-CoA dehydratase (3-hydroxyhexadecanoyl-CoA) | (S)-3-Hydroxyhexadecanoyl-CoA <=> H2O + Trans-Hexadec-2-enoyl-CoA | cytosol | 4.2.1.17, 4.2.1.74 | E2348C_RS22310 or E2348C_RS13275 | -
ACOAD7f: Acyl-CoA dehydrogenase (hexadecanoyl-CoA) | FAD + Palmitoyl-CoA (n-C16:0CoA) <=> FADH2 + Trans-Hexadec-2-enoyl-CoA | cytosol | 1.3.99.3, 1.3.8.9, 1.3.99.-, 1.3.3.6, 1.3.8.8, 1.3.8.7 | fadE [E2348C_RS01155] | -
CTECOAI6_copy2: 3-cis-2-trans-enoyl-CoA isomerase | Tetradecenoyl-CoA (n-C14:1CoA) => Trans-Tetradec-2-enoyl-CoA | cytosol | 5.3.3.8 | E2348C_RS22310 | -
CTECOAI8_copy2: 3-cis-2-trans-enoyl-CoA isomerase | Octadecenoyl-CoA (n-C18:1CoA) => Trans-Octadec-2-enoyl-CoA | cytosol | 5.3.3.8 | E2348C_RS22310 | -
CTECOAI7_copy2: 3-cis-2-trans-enoyl-CoA isomerase | Hexadecenoyl-CoA (n-C16:1CoA) => Trans-Hexadec-2-enoyl-CoA | cytosol | 5.3.3.8 | E2348C_RS22310 | -
ACACT3r: Acetyl-CoA C-acyltransferase (hexanoyl-CoA) (r) | Acetyl-CoA + Hexanoyl-CoA (n-C6:0CoA) <=> 3-Oxooctanoyl-CoA + CoA | cytosol | 2.3.1.9 | fadI [E2348C_RS13280] or fadA [E2348C_RS22305] | -
HACD3: 3-hydroxyacyl-CoA dehydrogenase (3-oxooctanoyl-CoA) | 3-Oxooctanoyl-CoA + H+ + NADH <=> (S)-3-Hydroxyoctanoyl-CoA + NAD+ | cytosol | 1.1.1.35, 1.1.1.211 | E2348C_RS22310 or E2348C_RS13275 | -
HACD3i: 3-hydroxyacyl-CoA dehydrogenase (3-oxooctanoyl-CoA) | (S)-3-Hydroxyoctanoyl-CoA + NAD+ => 3-Oxooctanoyl-CoA + H+ + NADH | cytosol | 1.1.1.35, 1.1.1.211 | E2348C_RS13275 or E2348C_RS22310 | -
ACACT4r: Acetyl-CoA C-acyltransferase (octanoyl-CoA) (r) | Acetyl-CoA + Octanoyl-CoA (n-C8:0CoA) <=> 3-Oxodecanoyl-CoA + CoA | cytosol | 2.3.1.9, 2.3.1.16 | fadI [E2348C_RS13280] or fadA [E2348C_RS22305] | -
HACD4: 3-hydroxyacyl-CoA dehydrogenase (3-oxodecanoyl-CoA) | 3-Oxodecanoyl-CoA + H+ + NADH <=> (S)-3-Hydroxydecanoyl-CoA + NAD+ | cytosol | 1.1.1.35, 1.1.1.211 | E2348C_RS22310 or E2348C_RS13275 | -
HACD4i: 3-hydroxyacyl-CoA dehydrogenase (3-oxodecanoyl-CoA) | (S)-3-Hydroxydecanoyl-CoA + NAD+ => 3-Oxodecanoyl-CoA + H+ + NADH | cytosol | 1.1.1.35, 1.1.1.211 | E2348C_RS22310 or E2348C_RS13275 | -
ACACT5r: Acetyl-CoA C-acyltransferase (decanoyl-CoA) (r) | Acetyl-CoA + Decanoyl-CoA (n-C10:0CoA) <=> 3-Oxododecanoyl-CoA + CoA | cytosol | 2.3.1.9 | fadI [E2348C_RS13280] or fadA [E2348C_RS22305] | -
HACD5: 3-hydroxyacyl-CoA dehydrogenase (3-oxododecanoyl-CoA) | 3-Oxododecanoyl-CoA + H+ + NADH <=> (S)-3-Hydroxydodecanoyl-CoA + NAD+ | cytosol | 1.1.1.35, 1.1.1.211 | E2348C_RS22310 or E2348C_RS13275 | -
HACD5i: 3-hydroxyacyl-CoA dehydrogenase (3-oxododecanoyl-CoA) | (S)-3-Hydroxydodecanoyl-CoA + NAD+ => 3-Oxododecanoyl-CoA + H+ + NADH | cytosol | 1.1.1.35, 1.1.1.211 | E2348C_RS22310 or E2348C_RS13275 | -
ACCOAC: Acetyl-CoA carboxylase | Acetyl-CoA + ATP + Bicarbonate => ADP + H+ + Malonyl CoA + Phosphate | cytosol | 6.4.1.2 | E2348C_RS00980 and E2348C_RS13155 and E2348C_RS18910 and E2348C_RS18915 | -
MCOATA: Malonyl-CoA-ACP transacylase | Acyl carrier protein + Malonyl CoA <=> CoA + Malonyl-[acyl-carrier protein] | cytosol | 2.3.1.85, 2.3.1.86, 2.3.1.0, 2.3.1.39, 2.3.1.- | E2348C_RS06325 and E2348C_RS06315 | -
KAS15: Beta-ketoacyl-ACP synthase (2) | Acetyl-CoA + H+ + Malonyl-[acyl-carrier protein] => Acetoacetyl-ACP + CO2 + CoA | cytosol | 2.3.1.180 | E2348C_RS06310 | -
KAS14: Beta-ketoacyl-ACP synthase | Acetyl-ACP + H+ + Malonyl-[acyl-carrier protein] => Acyl carrier protein + Acetoacetyl-ACP + CO2 | cytosol | 2.3.1.180, 2.3.1.85, 2.3.1.86, 2.3.1.179, 2.3.1.-, 2.3.1.41 | E2348C_RS13190 or E2348C_RS06330 | -
ACOATA: Acetyl-CoA ACP transacylase | Acyl carrier protein + Acetyl-CoA <=> Acetyl-ACP + CoA | cytosol | 2.3.1.180, 2.3.1.85, 2.3.1.86, 2.3.1.179, 2.3.1.-, 2.3.1.38, 2.3.1.41 | E2348C_RS06325 and E2348C_RS06310 | -
MACPD: Malonyl-ACP decarboxylase | H+ + Malonyl-[acyl-carrier protein] => Acetyl-ACP + CO2 | cytosol | 4.1.1.87 | E2348C_RS13190 | -
ACACT6r: Acetyl-CoA C-acyltransferase (dodecanoyl-CoA) (r) | Acetyl-CoA + Dodecanoyl-CoA (n-C12:0CoA) <=> 3-Oxotetradecanoyl-CoA + CoA | cytosol | 2.3.1.9, 2.3.1.16 | fadI [E2348C_RS13280] or fadA [E2348C_RS22305] | -
HACD6: 3-hydroxyacyl-CoA dehydrogenase (3-oxotetradecanoyl-CoA) | 3-Oxotetradecanoyl-CoA + H+ + NADH <=> (S)-3-Hydroxytetradecanoyl-CoA + NAD+ | cytosol | 1.1.1.35, 1.1.1.211 | E2348C_RS22310 or E2348C_RS13275 | -
HACD6i: 3-hydroxyacyl-CoA dehydrogenase (3-oxotetradecanoyl-CoA) | (S)-3-Hydroxytetradecanoyl-CoA + NAD+ => 3-Oxotetradecanoyl-CoA + H+ + NADH | cytosol | 1.1.1.35, 1.1.1.211 | E2348C_RS22310 or E2348C_RS13275 | -
ACACT7r: Acetyl-CoA C-acyltransferase (tetradecanoyl-CoA) (r) | Acetyl-CoA + Tetradecanoyl-CoA (n-C14:0CoA) <=> 3-Oxohexadecanoyl-CoA + CoA | cytosol | 2.3.1.9, 2.3.1.16, 2.3.1.155 | fadI [E2348C_RS13280] or fadA [E2348C_RS22305] | -
HACD7: 3-hydroxyacyl-CoA dehydrogenase (3-oxohexadecanoyl-CoA) | 3-Oxohexadecanoyl-CoA + H+ + NADH <=> (S)-3-Hydroxyhexadecanoyl-CoA + NAD+ | cytosol | 1.1.1.35, 1.1.1.211 | E2348C_RS22310 or E2348C_RS13275 | -
HACD7i: 3-hydroxyacyl-CoA dehydrogenase (3-oxohexadecanoyl-CoA) | (S)-3-Hydroxyhexadecanoyl-CoA + NAD+ => 3-Oxohexadecanoyl-CoA + H+ + NADH | cytosol | 1.1.1.35, 1.1.1.211 | E2348C_RS22310 or E2348C_RS13275 | -
ACACT8r: Acetyl-CoA acyltransferase (hexadecanoyl-CoA), (r) | 3-Oxooctadecanoyl-CoA + CoA <=> Acetyl-CoA + Palmitoyl-CoA (n-C16:0CoA) | cytosol | - | fadI [E2348C_RS13280] or fadA [E2348C_RS22305] | -
ACACT1r: Acetyl-CoA C-acetyltransferase | 2 Acetyl-CoA <=> Acetoacetyl-CoA + CoA | cytosol | 2.3.1.9 | E2348C_RS12705 or fadI [E2348C_RS13280] or fadA [E2348C_RS22305] | -
HACD1: 3-hydroxyacyl-CoA dehydrogenase (acetoacetyl-CoA) | Acetoacetyl-CoA + H+ + NADH <=> (S)-3-Hydroxybutanoyl-CoA + NAD+ | cytosol | 1.1.1.35 | E2348C_RS22310 or E2348C_RS13275 | -
HACD1i: 3-hydroxyacyl-CoA dehydrogenase (acetoacetyl-CoA) | (S)-3-Hydroxybutanoyl-CoA + NAD+ => Acetoacetyl-CoA + H+ + NADH | cytosol | 1.1.1.35 | E2348C_RS22310 or E2348C_RS13275 | -
ACACT2r: Acetyl-CoA C-acyltransferase (butanoyl-CoA) (r) | Acetyl-CoA + Butanoyl-CoA <=> 3-Oxohexanoyl-CoA + CoA | cytosol | 2.3.1.9, 2.3.1.16 | fadI [E2348C_RS13280] or fadA [E2348C_RS22305] | -
HACD2: 3-hydroxyacyl-CoA dehydrogenase (3-oxohexanoyl-CoA) | 3-Oxohexanoyl-CoA + H+ + NADH <=> (S)-3-Hydroxyhexanoyl-CoA + NAD+ | cytosol | 1.1.1.35, 1.1.1.211 | E2348C_RS22310 or E2348C_RS13275 | -
HACD2i: 3-hydroxyacyl-CoA dehydrogenase (3-oxohexanoyl-CoA) | (S)-3-Hydroxyhexanoyl-CoA + NAD+ => 3-Oxohexanoyl-CoA + H+ + NADH | cytosol | 1.1.1.35, 1.1.1.211 | E2348C_RS22310 or E2348C_RS13275 | -
HACD8: 3-hydroxyacyl-CoA dehydrogenase (3-oxooctadecanoyl-CoA), peroxisomal | 3-Oxooctadecanoyl-CoA + H+ + NADH <=> (S)-3-Hydroxyoctadecanoyl-CoA + NAD+ | cytosol | 1.1.1.35 | E2348C_RS22310 or E2348C_RS13275 | -
HACD8i: 3-hydroxyacyl-CoA dehydrogenase (3-oxooctadecanoyl-CoA) | (S)-3-Hydroxyoctadecanoyl-CoA + NAD+ => 3-Oxooctadecanoyl-CoA + H+ + NADH | cytosol | 1.1.1.35 | E2348C_RS22310 or E2348C_RS13275 | -

Genes: fadI, fadA, E2348C_RS00980, E2348C_RS13155, E2348C_RS18910, E2348C_RS18915, E2348C_RS22310, E2348C_RS13275, fadE, E2348C_RS12705, E2348C_RS06325, E2348C_RS06310, E2348C_RS13190, E2348C_RS06330, E2348C_RS06315